Increase, cortisone
Key event 1334, AOP-Wiki

Level of organisation: Molecular
Downstream events: Increase, Glucocorticoid receptor activation

Part of:
- Network of SSRIs (selective serotonin reuptake inhibitors) (AOP 214, as key event)